A KEGG ortholog group

Name of this ortholog: putative transposase
KEGG ortholog K07495

Genes in model organisms
- Escherichia coli K-12 MG1655: insG
- Synechocystis sp. PCC 6803: sll0010
